Pathway figure: Model of the Notch pathway in major signaling cascades, including signal initiation through binding of the Notch ligand, cleavage of Notch, nuclear translation and transcriptional activation
Paper: Oncogenic role of the Notch pathway in primary liver cancer. JIE LU, et al. Oncol Lett. 2016 Jul;12(1):3-10. PMC4906927, F1
Possible Homo sapiens genes, matched automatically to the figure's text: NOTCH4, NOTCH3, NOTCH2, NOTCH1, RBPJ, CSHL1

Caption: Model of the Notch pathway in major signaling cascades, including signal initiation through binding of the Notch ligand, cleavage of Notch, nuclear translation and transcriptional activation. NICD, notch intracellular domain; RBPJ, signal binding protein for immunoglobulin Kappa J region.
